Equation: apo-[alkylcobalamin reductase] + an R-cob(III)alamin + glutathione = cob(I)alamin-[alkylcobalamin reductase] + an S-substituted glutathione + H(+)
Left side:
- apo-[alkylcobalamin reductase]: GENERIC:14731; reactive part an L-alpha amino acid residue (CHEBI:83228)
- an R-cob(III)alamin [R-cob(III)alamin]: CHEBI:140785; formula C62H88CoN13O14PR, charge 0; SMILES *[Co-3]1234N5C6=C(C)C7=[N+]1C(=CC1=[N+]2C(=C(C)C2=[N+]3[C@@](C)([C@H]5[C@H](CC(N)=O)[C@@]6(C)CCC(=O)NC[C@@H](C)OP(=O)([O-])O[C@H]3[C@@H](O)[C@H](O[C@@H]3CO)n3c[n+]4c4cc(C)c(C)cc43)[C@@](C)(CC(N)=O)[C@@H]2CCC(N)=O)[C@@](C)(CC(N)=O)[C@@H]1CCC(N)=O)C(C)(C)[C@@H]7CCC(N)=O
- glutathione [glutathionate(1−)]: CHEBI:57925; formula C10H16N3O6S, charge -1; SMILES [NH3+][C@@H](CCC(=O)N[C@@H](CS)C(=O)NCC(=O)[O-])C(=O)[O-]
Right side:
- cob(I)alamin-[alkylcobalamin reductase]: GENERIC:14730; reactive part cob(I)alamin (CHEBI:60488, position A); reactive part an L-alpha amino acid residue (CHEBI:83228, position B)
- an S-substituted glutathione [S-substituted glutathione(1−)]: CHEBI:90779; formula C10H15N3O6SR, charge -1; SMILES *SC[C@H](NC(=O)CC[C@H]([NH3+])C(=O)[O-])C(=O)NCC(=O)[O-]
- H(+) [hydron]: CHEBI:15378; formula H, charge 1; SMILES [H+]
Reaction SMILES (left to right): *N[C@@H](*)C(*)=O.*[Co-3]1234N5C6=C(C)C7=[N+]1/C(=C\C1=[N+]2/C(=C(/C)C2=[N+]3[C@](C)([C@@](C)(CC(N)=O)[C@@H]2CCC(N)=O)[C@@]5([H])[C@H](CC(N)=O)[C@@]6(C)CCC(=O)NC[C@@H](C)OP(=O)([O-])O[C@H]2[C@@H](O)[C@H](O[C@@H]2CO)N2/C=[N+]/4C3=CC(C)=C(C)C=C32)[C@@](C)(CC(N)=O)[C@@H]1CCC(N)=O)C(C)(C)[C@@H]7CCC(N)=O.[NH3+][C@@H](CCC(=O)N[C@@H](CS)C(=O)NCC(=O)[O-])C(=O)[O-]>>[H][C@]12[C@H](CC(N)=O)[C@@]3(C)CCC(=O)NC[C@@H](C)OP(=O)([O-])O[C@H]4[C@@H](O)[C@H](O[C@@H]4CO)N4/C=[N+](\C5=CC(C)=C(C)C=C54)[Co-4]456N1/C3=C(/C)C1=[N+]4/C(=C\C3=[N+]5/C(=C(/C)C4=[N+]6[C@]2(C)[C@@](C)(CC(N)=O)[C@@H]4CCC(N)=O)[C@@](C)(CC(N)=O)[C@@H]3CCC(N)=O)C(C)(C)[C@@H]1CCC(N)=O.*N[C@@H](*)C(*)=O.*SC[C@H](NC(=O)CC[C@H]([NH3+])C(=O)[O-])C(=O)NCC(=O)[O-].[H+]
Status: approved, chemically balanced.
General form of 2 reaction(s):
- apo-[alkylcobalamin reductase] + methylcob(III)alamin + glutathione = S-methyl glutathione + cob(I)alamin-[alkylcobalamin reductase] + H(+) (RHEA:63132)
- apo-[alkylcobalamin reductase] + adenosylcob(III)alamin + glutathione = S-adenosylglutathione + cob(I)alamin-[alkylcobalamin reductase] + H(+) (RHEA:63136)

Enzymes curated in Swiss-Prot (5 proteins, 5 organisms):
- Homo sapiens (Human): MMACHC (Q9Y4U1; physiological direction left-to-right; experimental; PMID:19801555, PMID:21697092, PMID:22642810, PMID:25809485)
- Bos taurus (Bovine): MMACHC (Q5E9C8; physiological direction left-to-right; by similarity)
- Danio rerio (Zebrafish) (Brachydanio rerio): mmachc (Q5RFU5; physiological direction left-to-right; by similarity)
- Gallus gallus (Chicken): MMACHC (Q5ZL21; physiological direction left-to-right; by similarity)
- Mus musculus (Mouse): Mmachc (Q9CZD0; physiological direction left-to-right; by similarity)

Literature: PMID:19801555, PMID:19447654, PMID:21697092

Enzyme classification: EC 2.5.1.151, alkylcobalamin dealkylase
Cross-references: MetaCyc RXN-19370
Rhea entry RHEA:40719.
